Candidate Homo sapiens genes, from OCR of the figure and alias matching: UGT8, CER1

Caption: Simplified GSL synthetic pathway. Glucosylceramide (GlcCer) is the precursor of all C. elegans glycosphingolipids. Cer, ceramide; CGT, ceramide glucosyl transferase.
Paper: Expression of ceramide glucosyltransferases, which are essential for  glycosphingolipid synthesis, is only required in a small subset of C.  elegans cells. Esther Marza, et al. J Cell Sci. 2009 Mar 15;122(6):822-833. PMC2714426, F1
Pathway figure: Simplified GSL synthetic pathway
